Variant: GALC deficiency
KEGG variant 2581v1, Homo sapiens
Type: 
Gene: GALC  galactocerebrosidase isoform a precursor

Variations
mutations; OmimVar: 606890

Networks
Sphingolipid degradation (nt06014)
Lysosome (nt06551)

Diseases
Krabbe disease (H00135)

References
Tappino B et al. Identification and characterization of 15 novel GALC gene mutations causing Krabbe disease. Hum Mutat 31:E1894-914 (2010) PMID:20886637
